A lipid-related gene of Escherichia coli K-12 (LIPID MAPS Proteome Database).

Summary: The lipopolysaccharide of Escherichia coli K-12 consists of two major components: the hydrophobic lipid A moiety inserted into the outer membrane and the phosphorylated core oligosaccharide . [More information is available at EcoCyc: EG11352].
KEGG pathways: Lipopolysaccharide biosynthesis; Metabolic pathways
BioCyc pathways: Lipid A-core biosynthesis; superpathway of lipopolysaccharide biosynthesis
GO function: lipopolysaccharide 3-alpha-galactosyltransferase activity (IEA)
GO process: lipopolysaccharide core region biosynthetic process (IEA)
Domains: Glyco_transf_8N; Glycosyl transferase, family 8; Nucleotide-diphospho-sugar transferases

Name of this entry: waaO, UDP-D-galactose:(glucosyl)lipopolysaccharide-alpha-1,3-D-galactosyltransferase (Escherichia coli K-12).